MNXR164754: very-long-chain 3-oxoacyl-CoA synthase

Reaction: malonyl-CoA + H(+) + dotriacontanoyl-CoA = CO2 + CoA + 3-oxotetratriacontanoyl-CoA
Mass and charge balanced.
Compounds:
- malonyl-CoA (MNXM1106093; chebi:57384), C24H33N7O19P3S, charge -5, SMILES CC(C)(COP(=O)([O-])OP(=O)([O-])OC[C@H]1O[C@@H](N2C=NC3=C2N=CN=C3N)[C@H](O)[C@@H]1OP(=O)([O-])[O-])[C@@H](O)C(=O)NCCC(=O)NCCSC(=O)CC(=O)[O-]
- H(+) (MNXM1; mnx:PROTON), H, charge 1, SMILES [H+]
- dotriacontanoyl-CoA (MNXM819336; metacycM:CPD-22011), C53H94N7O17P3S, charge -4, SMILES CCCCCCCCCCCCCCCCCCCCCCCCCCCCCCCC(=O)SCCNC(=O)CCNC(=O)[C@H](O)C(C)(C)COP(=O)([O-])OP(=O)([O-])OC[C@H]1O[C@@H](N2C=NC3=C2N=CN=C3N)[C@H](O)[C@@H]1OP(=O)([O-])[O-]
- CO2 (MNXM13; chebi:16526), CO2, charge 0, SMILES O=C=O
- CoA (MNXM727276; chebi:57287), C21H32N7O16P3S, charge -4, SMILES CC(C)(COP(=O)([O-])OP(=O)([O-])OC[C@H]1O[C@@H](N2C=NC3=C2N=CN=C3N)[C@H](O)[C@@H]1OP(=O)([O-])[O-])[C@@H](O)C(=O)NCCC(=O)NCCS
- 3-oxotetratriacontanoyl-CoA (MNXM819340; metacycM:CPD-22016), C55H96N7O18P3S, charge -4, SMILES CCCCCCCCCCCCCCCCCCCCCCCCCCCCCCCC(=O)CC(=O)SCCNC(=O)CCNC(=O)[C@H](O)C(C)(C)COP(=O)([O-])OP(=O)([O-])OC[C@H]1O[C@@H](N2C=NC3=C2N=CN=C3N)[C@H](O)[C@@H]1OP(=O)([O-])[O-]
EC numbers: 2.3.1.199 (very-long-chain 3-oxoacyl-CoA synthase)

The same reaction in each source database:
- MetaCyc RXN-20344: malonyl-CoA + dotriacontanoyl-CoA + H+ => 3-oxotetratriacontanoyl-CoA + CO2 + coenzyme A
